Organism: Homo sapiens
Source: DisGeNet, disease

Members (5):
1. ABAT, ATXN7, CHRNB2, PMP22, TTPA

Category: Reflex, Gag, Absent